Organism: Homo sapiens
Source: CollecTRI2
Regulator class: candidate transcription cofactor
Content: signed links from curated resources and from text mining of abstracts (ExTRI2); counts in brackets are statements of an increase or a decrease

Activated targets (15):
- ZEB2 (zinc finger E-box binding homeobox 2): ExTRI2; PMID 28662499
- PLK1 (polo like kinase 1): ExTRI2; PMID 24785407
- MMP9 (matrix metallopeptidase 9): ExTRI2 (2 up, 0 down); PMID 23215946, 15060171
- SNAI2 (snail family transcriptional repressor 2): ExTRI2 (4 up, 0 down); PMID 37919754, 28662499
- VIM (vimentin): ExTRI2 (4 up, 1 down); PMID 27126361, 30662653, 34097192, 33312374
- MMP14 (matrix metallopeptidase 14): ExTRI2 (2 up, 0 down); PMID 15354411, 15060171
- MTOR (mechanistic target of rapamycin kinase): ExTRI2; PMID 28662499
- EIF4EBP1 (eukaryotic translation initiation factor 4E binding protein 1): ExTRI2; PMID 25412236
- MMP2 (matrix metallopeptidase 2): ExTRI2 (2 up, 0 down); PMID 23215946, 15060171
- GPX4 (glutathione peroxidase 4): ExTRI2; PMID 33819186
- PPP1R12A (protein phosphatase 1 regulatory subunit 12A): ExTRI2; PMID 24171924, 20354225
- SNAI1 (snail family transcriptional repressor 1): ExTRI2; PMID 34097192
- AKT1 (AKT serine/threonine kinase 1): ExTRI2 (2 up, 0 down); PMID 38135881
- CDH2 (cadherin 2): ExTRI2; PMID 34097192
- FN1 (fibronectin 1): ExTRI2 (2 up, 0 down); PMID 32429240

Repressed targets (10):
- BCL2L1 (BCL2 like 1): ExTRI2; PMID 35963429
- LATS1 (large tumor suppressor kinase 1): ExTRI2; PMID 19927127
- CDKN1A (cyclin dependent kinase inhibitor 1A): ExTRI2 (1 up, 1 down); PMID 21317932, 38135881, 25329316
- MIR30B (microRNA 30b): ExTRI2; PMID 31949655
- CDH1 (cadherin 1): ExTRI2 (1 up, 3 down); PMID 27126361, 30662653, 33312374
- CASP6 (caspase 6): ExTRI2; PMID 15273717, 22433863
- RELB (RELB proto-oncogene, NF-kB subunit): ExTRI2; PMID 35194062
- PPP1CB (protein phosphatase 1 catalytic subunit beta): ExTRI2; PMID 33819186
- CASP8 (caspase 8): ExTRI2; PMID 13679856
- PRKAA1 (protein kinase AMP-activated catalytic subunit alpha 1): ExTRI2; PMID 22460906, 26873845

Targets with no sign in the literature, given a positive sign by the database's default rules (5):
- FOXM1 (forkhead box M1): ExTRI2; PMID 38135881
- CDKN1B (cyclin dependent kinase inhibitor 1B): ExTRI2; PMID 38135881
- PPA1 (inorganic pyrophosphatase 1): ExTRI2; PMID 24785407
- HNRNPA1 (heterogeneous nuclear ribonucleoprotein A1): ExTRI2; PMID 35963429
- PLK4 (polo like kinase 4): ExTRI2; PMID 36975767

Regulator: NUAK1 (NUAK family kinase 1)
